(7S)-hydroperoxy-(4Z,8E,10Z,13Z,16Z,19Z)-docosahexaenoate (cpd39033) in ModelSEED biochemistry

formula C22H31O4, charge -1; SMILES CC/C=C\C/C=C\C/C=C\C/C=C\C=C\[C@H](C/C=C\CCC(=O)[O-])OO; InChIKey IYPGULUSNSBANC-VPNHEHDPSA-M

Synonyms: (7S)-HpDHA; 7S-22:6n-3; 7S-22:6n-3(1-); 7S-HpDHA(1-); 7S-hydroperoxy-(4Z,8E,10Z,13Z,16Z,19Z)-docosahexaenoate

MetaCyc CPD-25486; ChEBI 156049

Formed in:
- O2 + Docosahexaenoic acid => (7S)-hydroperoxy-(4Z,8E,10Z,13Z,16Z,19Z)-docosahexaenoate (rxn55731)
- H2O + 7-HDoHE => 2 GSH + (7S)-hydroperoxy-(4Z,8E,10Z,13Z,16Z,19Z)-docosahexaenoate (rxn60695)
Consumed in:
- O2 + (7S)-hydroperoxy-(4Z,8E,10Z,13Z,16Z,19Z)-docosahexaenoate => (7S,14S)-dihydroperoxy-(4Z,8E,10Z,12E,16Z,19Z)-docosahexaenoate (rxn55739)
- O2 + (7S)-hydroperoxy-(4Z,8E,10Z,13Z,16Z,19Z)-docosahexaenoate => (7S,17S)-dihydroperoxy-(4Z,8E,10Z,13Z,15E,19Z)-docosahexaenoate (rxn55740)